Organism: Homo sapiens
Source: UniProt keyword, keyword

Members (51):
ACACA, ACACB, ALAD, BDH1, BRAF, CAD, CAMK1, CAMK1D, CAMK1G, CASP7, CBS, CPS1, DCTD, FBP1, FBP2, GCH1, GCK, GNE, GYS1, GYS2, HK1, HK2, HK3, IDE, ME2, MTHFR, NT5C2, PAH, PAK1, PAK2, PAK3, PARP1, PARP2, PDE10A, PDE11A, PDE5A, PFKL, PFKM, PFKP, PKLR, PKM, PPAT, PRKG1, PYGB, PYGL, PYGM, RRM1, SAMHD1, SPAST, SRR
UGDH

Category: Allosteric enzyme